MNXR169685: reaction in the MetaNetX namespace

Reaction: (9Z,12Z,15Z)-octadecatrienoate (MNXM1108303) + O2 (MNXM735438) = (11S)-hydroperoxy-(9Z,12Z,15Z)-octadecatrienoate (MNXM163014)
Mass and charge balanced.

The same reaction in each source database:
- Rhea 51440: (9Z,12Z,15Z)-octadecatrienoate + O2 = (11S)-hydroperoxy-(9Z,12Z,15Z)-octadecatrienoate
